2-hydroxycyclohexanecarboxyl-CoA dehydrogenase
KEGG ortholog K07535
Symbol: badH
EC: 1.1.1.-

Reactions catalysed:
* 2-Hydroxycyclohexane-1-carbonyl-CoA + NAD+ <=> 2-Oxocyclohexane-1-carbonyl-CoA + NADH + H+ (R05582)

Pathways:
* Benzoate degradation (map00362)
* Metabolic pathways (map01100)
* Microbial metabolism in diverse environments (map01120)
* Degradation of aromatic compounds (map01220)

Modules:
* Benzoate degradation, cyclohexanecarboxylic acid =>pimeloyl-CoA (M00540)

Cross-references:
* GO: 0018495

References:
* Pelletier DA and Harwood CS. 2-Hydroxycyclohexanecarboxyl coenzyme A dehydrogenase, an enzyme characteristic of the anaerobic benzoate degradation pathway used by Rhodopseudomonas palustris. J Bacteriol 182:2753-60 (2000) doi:10.1128/JB.182.10.2753-2760.2000
* Hirakawa H et al. BadR and BadM Proteins Transcriptionally Regulate Two Operons Needed for Anaerobic Benzoate Degradation by Rhodopseudomonas palustris. Appl Environ Microbiol 81:4253-62 (2015) doi:10.1128/AEM.00377-15
